MIBiG BGC0003132: Sesbanimid R

Organism: Magnetospirillum gryphiswaldense  R3/S1 (NCBI taxon 55518)
Biosynthetic class: PKS, Type I (ketide length 12)
Locus: CP027527, positions 15520-15810. Evidence linking the locus to the compound: Knock-out studies [doi:10.1128/mBio.00591-21]
Annotation: completeness partial, quality questionable, entry retired (validation failed).

Compounds
- Sesbanimid R: C34H53N5O10, 691.3792 Da; class Linear polyketide; SMILES C=C(COC(=O)CCCCCCC/C=C/C=C/C(=O)NC(CCCN=C(N)N)C(=O)O)C(C)C(=O)C(OC)C(O)CC1CC(=O)NC(=O)C1; bioactivity: anticancer at 20.0 nanomolar; structure evidence: NMR [doi:10.1128/mbio.00591-21]

Enzyme order: SbnJ-K -> SbnN -> SbnO -> SbnP -> SbnQ -> SbnD-E => Sesbanimide R (C=C(COC(=O)CCCCCCC/C=C/C=C/C(=O)NC(CCCN=C(N)N)C(=O)O)C(C)C(=O)C(OC)C(O)CC1CC(=O)NC(=O)C1) [doi:10.1128/mbio.00591-21]

Operon: SbnP, SbnQ, SbnN, SbnA, SbnO

References: doi:10.1128/mBio.00591-21, doi:10.1128/mbio.00591-21, doi:10.1021/acs.jnatprod.2c00637